Chlorpyrifos (part 6 of 8)
Rattus norvegicus, Comparative Toxicogenomics Database, MeSH D004390

- Chlorpyrifos results in decreased cholesterol homeostasis, in Plasma (PMID 31400774)
- Chlorpyrifos results in decreased cholesterol homeostasis, in Serum (PMID 32685429)
- [Chlorpyrifos results in decreased cholesterol homeostasis] which results in decreased abundance of Cholesterol, HDL, in Serum (PMID 32685429)
- [Chlorpyrifos results in decreased cholesterol homeostasis] which results in increased abundance of Cholesterol, in Plasma (PMID 31400774)
- [Chlorpyrifos results in decreased cholesterol homeostasis] which results in increased abundance of Cholesterol, LDL, in Serum (PMID 32685429)
- [Propolis co-treated with Chlorpyrifos] inhibits the reaction [Streptozocin results in decreased cholesterol homeostasis], in Heart (PMID 31400774)
- [Propolis co-treated with Chlorpyrifos] inhibits the reaction [[Streptozocin results in decreased cholesterol homeostasis] which results in increased abundance of Cholesterol], in Heart (PMID 31400774)
- [Propolis co-treated with Streptozocin co-treated with Chlorpyrifos] results in decreased cholesterol homeostasis, in Plasma (PMID 31400774)
- [[Propolis co-treated with Streptozocin co-treated with Chlorpyrifos] results in decreased cholesterol homeostasis] which results in increased abundance of Cholesterol, in Plasma (PMID 31400774)
- Propolis inhibits the reaction [[Streptozocin co-treated with Chlorpyrifos] results in decreased cholesterol homeostasis], in Plasma (PMID 31400774)
- Propolis inhibits the reaction [[[Streptozocin co-treated with Chlorpyrifos] results in decreased cholesterol homeostasis] which results in increased abundance of Cholesterol], in Plasma (PMID 31400774)
- [Streptozocin co-treated with Chlorpyrifos] results in decreased cholesterol homeostasis, in Plasma (PMID 31400774)
- [[Streptozocin co-treated with Chlorpyrifos] results in decreased cholesterol homeostasis] which results in increased abundance of Cholesterol, in Plasma (PMID 31400774)
- Chlorpyrifos affects cholesterol metabolic process, in Serum (PMID 39419344)
- [Chlorpyrifos affects cholesterol metabolic process] which results in increased abundance of Cholesterol, in Serum (PMID 39419344)
- Chlorpyrifos results in decreased cholinesterase activity, in Blood (PMID 35358535)
- Chlorpyrifos results in decreased cholinesterase activity, in Cerebral Cortex (PMID 30035273)
- Chlorpyrifos results in decreased cholinesterase activity, in Corpus Striatum (PMID 30035273)
- Chlorpyrifos results in decreased cholinesterase activity, in Hippocampus (PMID 30035273, 35358535)
- Chlorpyrifos results in decreased cholinesterase activity, in Pons (PMID 30035273)
- Chlorpyrifos affects creatinine metabolic process, in Serum (PMID 33908150, 38849050, 39419344)
- [Chlorpyrifos affects creatinine metabolic process] which results in increased abundance of Creatinine, in Serum (PMID 33908150, 38849050, 39419344)
- [Chlorpyrifos affects creatinine metabolic process] which results in increased abundance of Creatinine, in Plasma (PMID 27268782)
- [[Chlorpyrifos co-treated with carbendazim] affects creatinine metabolic process] which results in increased abundance of Creatinine, in Plasma (PMID 27268782)
- [Chlorpyrifos co-treated with Dimethoate] affects creatinine metabolic process, in Serum (PMID 39419344)
- [[Chlorpyrifos co-treated with Dimethoate] affects creatinine metabolic process] which results in increased abundance of Creatinine, in Serum (PMID 39419344)
- Farnesol inhibits the reaction [[Chlorpyrifos affects creatinine metabolic process] which results in increased abundance of Creatinine], in Serum (PMID 38849050)
- Hesperidin inhibits the reaction [[Chlorpyrifos affects creatinine metabolic process] which results in increased abundance of Creatinine], in Serum (PMID 33908150)
- Chlorpyrifos affects defecation rhythm (PMID 30267645)
- diphenyldiselenide inhibits the reaction [Chlorpyrifos affects defecation rhythm] (PMID 30267645)
- [Chlorpyrifos co-treated with Cadmium] results in increased detection of oxidative stress, in Liver (PMID 28433638)
- Chlorpyrifos promotes the reaction [[iprodione results in increased detection of oxidative stress] which results in decreased abundance of Glutathione], in Testis (PMID 34060014)
- Chlorpyrifos promotes the reaction [[iprodione results in increased detection of oxidative stress] which results in increased abundance of Malondialdehyde], in Testis (PMID 34060014)
- Chlorpyrifos results in increased detection of oxidative stress, in Brain (PMID 35448458)
- Chlorpyrifos results in increased detection of oxidative stress, in Testis (PMID 34060014)
- Chlorpyrifos results in increased detection of oxidative stress, in Kidney (PMID 38849050)
- [Chlorpyrifos results in increased detection of oxidative stress] which results in decreased abundance of Glutathione, in Testis (PMID 34060014)
- [Chlorpyrifos results in increased detection of oxidative stress] which results in decreased abundance of Glutathione, in Kidney (PMID 38849050)
- [Chlorpyrifos results in increased detection of oxidative stress] which results in decreased abundance of Malondialdehyde, in Testis (PMID 34060014)
- [Chlorpyrifos results in increased detection of oxidative stress] which results in increased abundance of Malondialdehyde, in Brain (PMID 35448458)
- [Chlorpyrifos results in increased detection of oxidative stress] which results in increased abundance of Malondialdehyde, in Kidney (PMID 38849050)
- [Chlorpyrifos results in increased detection of oxidative stress] which results in increased abundance of Reactive Oxygen Species, in Brain (PMID 35448458)
- Farnesol inhibits the reaction [[Chlorpyrifos results in increased detection of oxidative stress] which results in decreased abundance of Glutathione], in Kidney (PMID 38849050)
- Farnesol inhibits the reaction [[Chlorpyrifos results in increased detection of oxidative stress] which results in increased abundance of Malondialdehyde], in Kidney (PMID 38849050)
- iprodione promotes the reaction [[Chlorpyrifos results in increased detection of oxidative stress] which results in decreased abundance of Glutathione], in Testis (PMID 34060014)
- iprodione promotes the reaction [[Chlorpyrifos results in increased detection of oxidative stress] which results in increased abundance of Malondialdehyde], in Testis (PMID 34060014)
- Metformin inhibits the reaction [[Chlorpyrifos results in increased detection of oxidative stress] which results in increased abundance of Malondialdehyde], in Brain (PMID 35448458)
- Metformin inhibits the reaction [[Chlorpyrifos results in increased detection of oxidative stress] which results in increased abundance of Reactive Oxygen Species], in Brain (PMID 35448458)
- Chlorpyrifos results in increased DNA modification, in Lymphocytes (PMID 27941166)
- Chlorpyrifos affects dopamine metabolic process, in Brain (PMID 32006337)
- Chlorpyrifos affects dopamine metabolic process, in Corpus Striatum (PMID 29859868)
- [Chlorpyrifos affects dopamine metabolic process] which results in decreased abundance of Dopamine, in Brain (PMID 32006337)
- [Chlorpyrifos affects dopamine metabolic process] which results in decreased abundance of Dopamine, in Corpus Striatum (PMID 29859868)
- Chlorpyrifos promotes the reaction [[cypermethrin affects dopamine metabolic process] which results in decreased abundance of Dopamine], in Brain (PMID 32006337)
- cypermethrin promotes the reaction [[Chlorpyrifos affects dopamine metabolic process] which results in decreased abundance of Dopamine], in Brain (PMID 32006337)
- acetovanillone analog inhibits the reaction [Chlorpyrifos results in decreased exploration behavior] (PMID 29859868)
- Chlorpyrifos results in decreased exploration behavior (PMID 29859868)
- Chlorpyrifos results in decreased fatty acid derivative catabolic process, in Corpus Striatum (PMID 26215119)
- [Chlorpyrifos results in decreased fatty acid derivative catabolic process] which results in increased abundance of anandamide, in Corpus Striatum (PMID 26215119)
- [Chlorpyrifos results in decreased fatty acid derivative catabolic process] which results in increased abundance of glyceryl 2-arachidonate, in Corpus Striatum (PMID 26215119)
- [Chlorpyrifos results in decreased fatty acid derivative catabolic process] which results in increased abundance of N-oleoylethanolamine, in Corpus Striatum (PMID 26215119)
- [Chlorpyrifos results in decreased fatty acid derivative catabolic process] which results in increased abundance of palmidrol, in Corpus Striatum (PMID 26215119)
- Chlorpyrifos results in increased fatty acid derivative metabolic process, in Liver, Hepatocytes, Cells, Cultured (PMID 29097212)
- [Chlorpyrifos results in increased fatty acid derivative metabolic process] which results in increased hydrolysis of glyceryl 2-arachidonate, in Liver, Hepatocytes, Cells, Cultured (PMID 29097212)
- [Chlorpyrifos co-treated with Cadmium] affects fatty acid metabolic process, in Liver (PMID 28433638)
- 3-(indol-3-yl)propionic acid inhibits the reaction [Chlorpyrifos results in decreased flagellated sperm motility], in Epididymis, Spermatozoa (PMID 34678318)
- Chlorpyrifos results in decreased flagellated sperm motility, in Epididymis, Spermatozoa (PMID 34678318)
- Chlorpyrifos results in decreased glucose homeostasis, in Serum (PMID 32685429)
- [Chlorpyrifos results in decreased glucose homeostasis] which results in increased abundance of Blood Glucose, in Serum (PMID 32685429)
- [Propolis co-treated with Chlorpyrifos] inhibits the reaction [Streptozocin results in decreased glucose homeostasis], in Heart (PMID 31400774)
- [Propolis co-treated with Chlorpyrifos] inhibits the reaction [[Streptozocin results in decreased glucose homeostasis] which results in increased abundance of Blood Glucose], in Heart (PMID 31400774)
- [Propolis co-treated with Streptozocin co-treated with Chlorpyrifos] results in decreased glucose homeostasis, in Plasma (PMID 31400774)
- [[Propolis co-treated with Streptozocin co-treated with Chlorpyrifos] results in decreased glucose homeostasis] which results in increased abundance of Blood Glucose, in Plasma (PMID 31400774)
- Propolis inhibits the reaction [[Streptozocin co-treated with Chlorpyrifos] results in decreased glucose homeostasis], in Plasma (PMID 31400774)
- Propolis inhibits the reaction [[[Streptozocin co-treated with Chlorpyrifos] results in decreased glucose homeostasis] which results in increased abundance of Blood Glucose], in Plasma (PMID 31400774)
- [Streptozocin co-treated with Chlorpyrifos] results in decreased glucose homeostasis, in Plasma (PMID 31400774)
- [[Streptozocin co-treated with Chlorpyrifos] results in decreased glucose homeostasis] which results in increased abundance of Blood Glucose, in Plasma (PMID 31400774)
- Chlorpyrifos affects glucose metabolic process, in Serum (PMID 39419344)
- [Chlorpyrifos affects glucose metabolic process] which results in increased abundance of Glucose, in Serum (PMID 39419344)
- [Chlorpyrifos co-treated with Dimethoate] affects glucose metabolic process, in Serum (PMID 39419344)
- [[Chlorpyrifos co-treated with Dimethoate] affects glucose metabolic process] which results in increased abundance of Glucose, in Serum (PMID 39419344)
- Chlorpyrifos results in decreased glutathione biosynthetic process, in Brain (PMID 28373059)
- Chlorpyrifos results in decreased glutathione biosynthetic process, in Ovary (PMID 28373059)
- Chlorpyrifos results in decreased glutathione biosynthetic process, in Uterus (PMID 28373059)
- Chlorpyrifos results in decreased glutathione biosynthetic process, in Cerebellum (PMID 30267645)
- Chlorpyrifos results in decreased glutathione biosynthetic process, in Cerebrum (PMID 30267645)
- Chlorpyrifos results in decreased glutathione biosynthetic process, in Mesencephalon (PMID 30267645)
- diphenyldiselenide inhibits the reaction [Chlorpyrifos results in decreased glutathione biosynthetic process], in Cerebellum (PMID 30267645)
- diphenyldiselenide inhibits the reaction [Chlorpyrifos results in decreased glutathione biosynthetic process], in Cerebrum (PMID 30267645)
- diphenyldiselenide inhibits the reaction [Chlorpyrifos results in decreased glutathione biosynthetic process], in Mesencephalon (PMID 30267645)
- gingerol affects the reaction [Chlorpyrifos results in decreased glutathione biosynthetic process], in Ovary (PMID 28373059)
- gingerol affects the reaction [Chlorpyrifos results in decreased glutathione biosynthetic process], in Uterus (PMID 28373059)
- gingerol inhibits the reaction [Chlorpyrifos results in decreased glutathione biosynthetic process], in Brain (PMID 28373059)
- 3-(indol-3-yl)propionic acid inhibits the reaction [[Chlorpyrifos affects glutathione metabolic process] which results in decreased abundance of Glutathione], in Testis (PMID 34678318)
- 3-(indol-3-yl)propionic acid inhibits the reaction [[Chlorpyrifos affects glutathione metabolic process] which results in decreased abundance of Glutathione], in Hypothalamus (PMID 34678318)
- 3-(indol-3-yl)propionic acid inhibits the reaction [[Chlorpyrifos affects glutathione metabolic process] which results in decreased abundance of Glutathione], in Epididymis (PMID 34678318)
- Acetylcysteine inhibits the reaction [[Chlorpyrifos affects glutathione metabolic process] which results in decreased abundance of Glutathione], in Serum (PMID 34425170)
- Chlorpyrifos affects glutathione metabolic process, in Fetus, Mesencephalon, Dopaminergic Neurons, Cell Line, Transformed (PMID 29859868)
- Chlorpyrifos affects glutathione metabolic process, in Testis (PMID 33586219, 34678318)
- Chlorpyrifos affects glutathione metabolic process, in Liver (PMID 33908150)
- Chlorpyrifos affects glutathione metabolic process, in Kidney (PMID 33908150)
- Chlorpyrifos affects glutathione metabolic process, in Hypothalamus (PMID 34678318)
- Chlorpyrifos affects glutathione metabolic process, in Epididymis (PMID 34678318)
- Chlorpyrifos affects glutathione metabolic process, in Serum (PMID 34425170, 39419344)
- [Chlorpyrifos affects glutathione metabolic process] which results in decreased abundance of Glutathione, in Fetus, Mesencephalon, Dopaminergic Neurons, Cell Line, Transformed (PMID 29859868)
- [Chlorpyrifos affects glutathione metabolic process] which results in decreased abundance of Glutathione, in Testis (PMID 33586219, 34678318)
- [Chlorpyrifos affects glutathione metabolic process] which results in decreased abundance of Glutathione, in Liver (PMID 27268782, 33908150)
- [Chlorpyrifos affects glutathione metabolic process] which results in decreased abundance of Glutathione, in Kidney (PMID 27268782, 33908150)
- [Chlorpyrifos affects glutathione metabolic process] which results in decreased abundance of Glutathione, in Hypothalamus (PMID 34678318)
- [Chlorpyrifos affects glutathione metabolic process] which results in decreased abundance of Glutathione, in Epididymis (PMID 34678318)
- [Chlorpyrifos affects glutathione metabolic process] which results in decreased abundance of Glutathione, in Serum (PMID 34425170, 39419344)
- [Chlorpyrifos affects glutathione metabolic process] which results in decreased abundance of Glutathione, in Spleen (PMID 27268782)
- [[Chlorpyrifos analog co-treated with Dimethoate] affects glutathione metabolic process] which results in decreased abundance of Glutathione, in Serum (PMID 39419344)
- [[Chlorpyrifos co-treated with carbendazim] affects glutathione metabolic process] which results in decreased abundance of Glutathione, in Liver (PMID 27268782)
- [[Chlorpyrifos co-treated with carbendazim] affects glutathione metabolic process] which results in decreased abundance of Glutathione, in Kidney (PMID 27268782)
- [[Chlorpyrifos co-treated with carbendazim] affects glutathione metabolic process] which results in decreased abundance of Glutathione, in Spleen (PMID 27268782)
- [Chlorpyrifos co-treated with Dimethoate] affects glutathione metabolic process, in Serum (PMID 39419344)
- Chlorpyrifos results in increased glutathione metabolic process, in Liver (PMID 29667781)
- Chlorpyrifos results in increased glutathione metabolic process, in Testis (PMID 31823260)
- [Chlorpyrifos results in increased glutathione metabolic process] which results in decreased abundance of Glutathione, in Liver (PMID 29667781)
- [Chlorpyrifos results in increased glutathione metabolic process] which results in decreased abundance of Glutathione, in Testis (PMID 31823260)
- Hesperidin inhibits the reaction [[Chlorpyrifos affects glutathione metabolic process] which results in decreased abundance of Glutathione], in Liver (PMID 33908150)
- Hesperidin inhibits the reaction [[Chlorpyrifos affects glutathione metabolic process] which results in decreased abundance of Glutathione], in Kidney (PMID 33908150)
- iprodione promotes the reaction [[Chlorpyrifos affects glutathione metabolic process] which results in decreased abundance of Glutathione], in Testis (PMID 33586219)
- Plant Extracts inhibits the reaction [Chlorpyrifos results in increased glutathione metabolic process], in Testis (PMID 31823260)
- Plant Extracts inhibits the reaction [[Chlorpyrifos results in increased glutathione metabolic process] which results in decreased abundance of Glutathione], in Testis (PMID 31823260)
- Polylactic Acid-Polyglycolic Acid Copolymer promotes the reaction [Quercetin inhibits the reaction [Chlorpyrifos results in increased glutathione metabolic process]], in Liver (PMID 29667781)
- Polylactic Acid-Polyglycolic Acid Copolymer promotes the reaction [Quercetin inhibits the reaction [[Chlorpyrifos results in increased glutathione metabolic process] which results in decreased abundance of Glutathione]], in Liver (PMID 29667781)
- Quercetin inhibits the reaction [Chlorpyrifos results in increased glutathione metabolic process], in Liver (PMID 29667781)
- Quercetin inhibits the reaction [[Chlorpyrifos results in increased glutathione metabolic process] which results in decreased abundance of Glutathione], in Liver (PMID 29667781)
- STAT1 protein affects the reaction [[Chlorpyrifos affects glutathione metabolic process] which results in decreased abundance of Glutathione], in Fetus, Mesencephalon, Dopaminergic Neurons, Cell Line, Transformed (PMID 29859868)
- 3-(indol-3-yl)propionic acid inhibits the reaction [Chlorpyrifos results in decreased glutathione peroxidase activity], in Testis (PMID 34678318)
- 3-(indol-3-yl)propionic acid inhibits the reaction [Chlorpyrifos results in decreased glutathione peroxidase activity], in Hypothalamus (PMID 34678318)
- 3-(indol-3-yl)propionic acid inhibits the reaction [Chlorpyrifos results in decreased glutathione peroxidase activity], in Epididymis (PMID 34678318)
- alpha-Tocopherol inhibits the reaction [Chlorpyrifos results in decreased glutathione peroxidase activity], in Lung (PMID 25233897)
- [Chlorpyrifos co-treated with Dimethoate] results in decreased glutathione peroxidase activity, in Serum (PMID 39419344)
- Chlorpyrifos results in decreased glutathione peroxidase activity, in Brain (PMID 28373059, 30497708)
- Chlorpyrifos results in decreased glutathione peroxidase activity, in Ovary (PMID 28373059)
- Chlorpyrifos results in decreased glutathione peroxidase activity, in Uterus (PMID 28373059)
- Chlorpyrifos results in decreased glutathione peroxidase activity, in Mesencephalon (PMID 30267645)
- Chlorpyrifos results in decreased glutathione peroxidase activity, in Cerebellum (PMID 30267645)
- Chlorpyrifos results in decreased glutathione peroxidase activity, in Cerebrum (PMID 30267645)
- Chlorpyrifos results in decreased glutathione peroxidase activity, in Liver (PMID 33908150)
- Chlorpyrifos results in decreased glutathione peroxidase activity, in Kidney (PMID 33908150, 38849050)
- Chlorpyrifos results in decreased glutathione peroxidase activity, in Testis (PMID 34678318)
- Chlorpyrifos results in decreased glutathione peroxidase activity, in Hypothalamus (PMID 34678318)
- Chlorpyrifos results in decreased glutathione peroxidase activity, in Epididymis (PMID 34678318)
- Chlorpyrifos results in decreased glutathione peroxidase activity, in Lung (PMID 25233897)
- Chlorpyrifos results in decreased glutathione peroxidase activity, in Serum (PMID 39419344)
- Chlorpyrifos results in increased glutathione peroxidase activity, in Blood (PMID 29108776)
- [Curcumin co-treated with alpha-Tocopherol] inhibits the reaction [Chlorpyrifos results in decreased glutathione peroxidase activity], in Lung (PMID 25233897)
- Curcumin inhibits the reaction [Chlorpyrifos results in decreased glutathione peroxidase activity], in Lung (PMID 25233897)
- diphenyldiselenide inhibits the reaction [Chlorpyrifos results in decreased glutathione peroxidase activity], in Mesencephalon (PMID 30267645)
- diphenyldiselenide inhibits the reaction [Chlorpyrifos results in decreased glutathione peroxidase activity], in Cerebrum (PMID 30267645)
- diphenyldiselenide inhibits the reaction [Chlorpyrifos results in decreased glutathione peroxidase activity], in Cerebellum (PMID 30267645)
- Farnesol inhibits the reaction [Chlorpyrifos results in decreased glutathione peroxidase activity], in Kidney (PMID 38849050)
- gingerol inhibits the reaction [Chlorpyrifos results in decreased glutathione peroxidase activity], in Brain (PMID 28373059)
- gingerol inhibits the reaction [Chlorpyrifos results in decreased glutathione peroxidase activity], in Ovary (PMID 28373059)
- gingerol inhibits the reaction [Chlorpyrifos results in decreased glutathione peroxidase activity], in Uterus (PMID 28373059)
- Hesperidin inhibits the reaction [Chlorpyrifos results in decreased glutathione peroxidase activity], in Liver (PMID 33908150)
- Hesperidin inhibits the reaction [Chlorpyrifos results in decreased glutathione peroxidase activity], in Kidney (PMID 33908150)
- kaempferol inhibits the reaction [Chlorpyrifos results in decreased glutathione peroxidase activity], in Brain (PMID 30497708)
- 3-(indol-3-yl)propionic acid inhibits the reaction [Chlorpyrifos results in decreased glutathione transferase activity], in Testis (PMID 34678318)
- 3-(indol-3-yl)propionic acid inhibits the reaction [Chlorpyrifos results in decreased glutathione transferase activity], in Hypothalamus (PMID 34678318)
- 3-(indol-3-yl)propionic acid inhibits the reaction [Chlorpyrifos results in decreased glutathione transferase activity], in Epididymis (PMID 34678318)
- Acetylcysteine inhibits the reaction [Chlorpyrifos results in decreased glutathione transferase activity], in Serum (PMID 34425170)
- [Chlorpyrifos co-treated with carbendazim] results in decreased glutathione transferase activity, in Liver (PMID 27268782)
- [Chlorpyrifos co-treated with carbendazim] results in decreased glutathione transferase activity, in Kidney (PMID 27268782)
- [Chlorpyrifos co-treated with carbendazim] results in decreased glutathione transferase activity, in Spleen (PMID 27268782)
- Chlorpyrifos results in decreased glutathione transferase activity, in Brain (PMID 28373059)
- Chlorpyrifos results in decreased glutathione transferase activity, in Ovary (PMID 28373059)
- Chlorpyrifos results in decreased glutathione transferase activity, in Uterus (PMID 28373059)
- Chlorpyrifos results in decreased glutathione transferase activity, in Mesencephalon (PMID 30267645)
- Chlorpyrifos results in decreased glutathione transferase activity, in Cerebellum (PMID 30267645)
- Chlorpyrifos results in decreased glutathione transferase activity, in Cerebrum (PMID 30267645)
- Chlorpyrifos results in decreased glutathione transferase activity, in Testis (PMID 34678318, 38522820)
- Chlorpyrifos results in decreased glutathione transferase activity, in Hypothalamus (PMID 34678318)
- Chlorpyrifos results in decreased glutathione transferase activity, in Epididymis (PMID 34678318)
- Chlorpyrifos results in decreased glutathione transferase activity, in Serum (PMID 34425170)
- Chlorpyrifos results in decreased glutathione transferase activity, in Liver (PMID 27268782)
- Chlorpyrifos results in decreased glutathione transferase activity, in Kidney (PMID 27268782)
- Chlorpyrifos results in decreased glutathione transferase activity, in Spleen (PMID 27268782)
- diphenyldiselenide inhibits the reaction [Chlorpyrifos results in decreased glutathione transferase activity], in Mesencephalon (PMID 30267645)
- diphenyldiselenide inhibits the reaction [Chlorpyrifos results in decreased glutathione transferase activity], in Cerebrum (PMID 30267645)
- diphenyldiselenide inhibits the reaction [Chlorpyrifos results in decreased glutathione transferase activity], in Cerebellum (PMID 30267645)
- gingerol inhibits the reaction [Chlorpyrifos results in decreased glutathione transferase activity], in Brain (PMID 28373059)
- gingerol inhibits the reaction [Chlorpyrifos results in decreased glutathione transferase activity], in Ovary (PMID 28373059)
- gingerol inhibits the reaction [Chlorpyrifos results in decreased glutathione transferase activity], in Uterus (PMID 28373059)
- Chlorpyrifos results in increased host-mediated regulation of intestinal microbiota composition, in Feces (PMID 31400786)
- Dietary Fats promotes the reaction [Chlorpyrifos results in increased host-mediated regulation of intestinal microbiota composition], in Feces (PMID 31400786)
- Chlorpyrifos results in increased hydrogen peroxide biosynthetic process, in Ovary (PMID 28373059)
- Chlorpyrifos results in increased hydrogen peroxide biosynthetic process, in Uterus (PMID 28373059)
- Chlorpyrifos results in increased hydrogen peroxide biosynthetic process, in Mesencephalon (PMID 30267645)
- diphenyldiselenide inhibits the reaction [Chlorpyrifos results in increased hydrogen peroxide biosynthetic process], in Mesencephalon (PMID 30267645)
- gingerol inhibits the reaction [Chlorpyrifos results in increased hydrogen peroxide biosynthetic process], in Ovary (PMID 28373059)
- gingerol inhibits the reaction [Chlorpyrifos results in increased hydrogen peroxide biosynthetic process], in Uterus (PMID 28373059)
- [Chlorpyrifos affects hydrogen peroxide metabolic process] which results in increased abundance of Hydrogen Peroxide, in Liver (PMID 27268782)
- [Chlorpyrifos affects hydrogen peroxide metabolic process] which results in increased abundance of Hydrogen Peroxide, in Kidney (PMID 27268782)
- [Chlorpyrifos affects hydrogen peroxide metabolic process] which results in increased abundance of Hydrogen Peroxide, in Spleen (PMID 27268782)
- [[Chlorpyrifos co-treated with carbendazim] affects hydrogen peroxide metabolic process] which results in increased abundance of Hydrogen Peroxide, in Liver (PMID 27268782)
- [[Chlorpyrifos co-treated with carbendazim] affects hydrogen peroxide metabolic process] which results in increased abundance of Hydrogen Peroxide, in Kidney (PMID 27268782)
- [[Chlorpyrifos co-treated with carbendazim] affects hydrogen peroxide metabolic process] which results in increased abundance of Hydrogen Peroxide, in Spleen (PMID 27268782)
- Chlorpyrifos results in increased inflammatory response, in Epididymis (PMID 33586219)
